Organism: Staphylococcaceae
Source: RegPrecise 3
Regulator type: Transcription factor
Regulation mode: repressor
Genomes: Staphylococcus aureus subsp. aureus N315 (5 genes); Staphylococcus haemolyticus JCSC1435 (7 genes); Staphylococcus saprophyticus subsp. saprophyticus ATCC 15305 (8 genes); Staphylococcus carnosus subsp. carnosus TM300 (6 genes)
Most common sites: ATGAAAATATTTTTCAA, TTGAAAAATATTTTCAT, ATGAAAAATATTTTCAA, TTGAAAAACATTTTCAT, TTGAAAATATTTTTCAT, ATGAAAATGTTTTTCAA

Regulated gene orthologs, most conserved first:
- nanE (N-acetylmannosamine-6-phosphate 2-epimerase (EC 5.1.3.9)): 4 of 4 genomes (SA0307, SH0279, SSP0372, Sca_2392)
- nanA (N-acetylneuraminate lyase (EC 4.1.3.3)): 4 of 4 genomes (SA0304, SH0282, SSP0375, Sca_2389)
- nanT (N-Acetylneuraminic acid permease): 4 of 4 genomes (SA0303, SH0283, SSP0376, Sca_2388)
- nanR (Sialic acid utilization regulator NanR, RpiR family): 4 of 4 genomes (SA0306, SH0280, SSP0373, Sca_2391)
- nanK (N-acetylmannosamine kinase (EC 2.7.1.60)): 4 of 4 genomes (SA0305, SH0281, SSP0374, Sca_2390)
- nagB (Glucosamine-6-phosphate deaminase (EC 3.5.99.6)): 3 of 4 genomes (SH0278, SSP0235, Sca_2393)
- nagE (N-acetylglucosamine specific PTS, EIIABC component): 2 of 4 genomes (SH0358, SSP0233)

Regulog: NanR - Staphylococcaceae
Biological process: Sialic acid utilization; N-acetylglucosamine utilization
Effector: N-acetylmannosamine-6-phosphate
Regulator family: RpiR
